One subsystem of Curated model of A. baumannii AYE (BioModels MODEL2406250007), a genome-scale metabolic model of Acinetobacter baumannii AYE: 1 reaction and 24 genes.

- ATP + 8 CoA + 7 FAD + Hexadecanoic acid + 7 NAD+ -> 8 Acetyl-CoA + AMP + 7 FADH2 + 7 NADH + Diphosphate in the cytosol. HEXDECACID, encoded by ((ABAYE_RS13165 or ABAYE_RS18250) and ABAYE_RS06170 and (ABAYE_RS02695 or ABAYE_RS06455 or ABAYE_RS13170) and (ABAYE_RS07455 or ABAYE_RS12385 or ABAYE_RS17245) and (ABAYE_RS02955 or ABAYE_RS05085 or ABAYE_RS10550 or ABAYE_RS11580 or ABAYE_RS11650 or ABAYE_RS11685 or ABAYE_RS11945 or ABAYE_RS11950 or ABAYE_RS13155 or ABAYE_RS14225 or ABAYE_RS15890 or ABAYE_RS17245 or ABAYE_RS18685 or ABAYE_RS18690) and ABAYE_RS15425 and ABAYE_RS17250) or (ABAYE_RS15425 and (ABAYE_RS12385 or ABAYE_RS07455 or ABAYE_RS17245) and ABAYE_RS06170 and (ABAYE_RS13165 or ABAYE_RS18250) and (ABAYE_RS06455 or ABAYE_RS02695 or ABAYE_RS13170) and (ABAYE_RS18685 or ABAYE_RS15890 or ABAYE_RS13155 or ABAYE_RS11945 or ABAYE_RS11650 or ABAYE_RS10550 or ABAYE_RS02955 or ABAYE_RS05085 or ABAYE_RS11580 or ABAYE_RS11685 or ABAYE_RS11950 or ABAYE_RS14225 or ABAYE_RS17245 or ABAYE_RS18690) and ABAYE_RS17250).

Subsystem: Fatty acid metabolism       (hexadecanoic acid; c16:0)